MIR326 (microRNA 326)
Signalling relations curated in SPIKE. Organism: Homo sapiens.

Downstream: MIR326 inhibits (-) SMO [Ferretti 2008, PMID 18756266]